Curated chemical-gene interactions, Comparative Toxicogenomics Database
Organism: Oryzias latipes

The compound results in decreased expression of mRNA:
- CYP11B, ESR2, GNRH-R2, HSD3B1 (PMID 24992288)
- ESR1 (PMID 18800561)

Effects on cell and tissue processes:
- the compound affects blood circulation, in Embryonic Structures, Blood (PMID 24992288)
- the compound results in increased negative regulation of fertilization, in Ovum (PMID 33486801)

Compound: prochloraz (MeSH C045362)
